# Ferrous gluconate (USP)
KEGG drug D02394
Also called: Enterued (TN)

## Properties
- Formula: (C6H11O7)2. 2H2O. Fe
- Exact mass: 482.0570
- Mol weight: 482.17

## Efficacy
- Anti-anemic, Hematinic, Supplement (iron)

## Class
- Blood modifier agent
- DG01694  Iron preparation

## Classification
- Anatomical Therapeutic Chemical (ATC) classification > B BLOOD AND BLOOD FORMING ORGANS > B03 ANTIANEMIC PREPARATIONS > B03A IRON PREPARATIONS > B03AA Iron bivalent, oral preparations > B03AA03 Ferrous gluconate
- Drug groups > Blood modifier agent > DG01694  Iron preparation

## Comment
- ATC code: B03AA03

## Cross-references
- CAS: 6047-12-7
- PubChem: 7849453
- LigandBox: D02394
